DEP1 (SGD:S000000011)
GO-CAM causal activity model. Organism: Saccharomyces cerevisiae S288C.

Annotated activities:
- DEP1 acts in positive regulation of transcription by RNA polymerase II (part of positive regulation of phosphatidylcholine biosynthetic process) [PMID 8056324]
- DEP1 acts in negative regulation of transcription by RNA polymerase II (part of negative regulation of inositol biosynthetic process) [PMID 8056324]
- DEP1 acts in negative regulation of transcription by RNA polymerase II (input IME1; input acetate) [PMID 24358376]
- DEP1 has no recorded molecular function [GO_REF:0000015]
- DEP1 acts in positive regulation of transcription by RNA polymerase II (part of cellular response to heat) [PMID 20398213]
- DEP1 acts in negative regulation of rDNA heterochromatin formation [PMID 16286008]
- DEP1 acts in negative regulation of transcription by RNA polymerase II (input acetate; input NDT80) [PMID 24358376]
- DEP1 acts in positive regulation of transcription by RNA polymerase II (part of positive regulation of phosphatidylserine biosynthetic process) [PMID 8056324]
- DEP1 acts in positive regulation of transcription by RNA polymerase II (part of cellular response to heat; input CTT1) [PMID 20398213]
- DEP1 acts in regulation of transcription by RNA polymerase II [PMID 8056324]
- DEP1 acts in negative regulation of transcription by RNA polymerase II (input acetate; input IME2) [PMID 24358376]
- DEP1 acts in regulation of DNA-templated DNA replication initiation [PMID 19417103]
- DEP1 acts in negative regulation of transcription by RNA polymerase II [PMID 16314178]
- DEP1 acts in positive regulation of transcription by RNA polymerase II (part of positive regulation of inositol biosynthetic process) [PMID 8056324]
- DEP1 acts in negative regulation of transcription by RNA polymerase II (part of negative regulation of phosphatidylserine biosynthetic process) [PMID 8056324]
- DEP1 acts in negative regulation of silent mating-type cassette heterochromatin formation [PMID 16286008]
- DEP1 acts in positive regulation of transcription by RNA polymerase II (part of cellular response to heat; input ALD3) [PMID 20398213]
- DEP1 acts in negative regulation of transcription by RNA polymerase II (part of negative regulation of phosphatidylcholine biosynthetic process) [PMID 8056324]
Other statements:
- DEP1 (part of Rpd3L complex) [PMID 16314178]
- DEP1 (part of Rpd3L-Expanded complex) [PMID 19040720]